Proposed role of the oxidative and nitrosative stress–poly(ADP-ribose) polymerase 1 (PARP-1) pathway in oxidant-induced cellular dysfunction and necrosis
Nitrosative stress and pharmacological modulation of heart failure. Pal Pacher, et al. Trends Pharmacol Sci. ;26(6):302-310. PMC2228264, F2

Proposed role of the oxidative and nitrosative stress–poly(ADP-ribose) polymerase 1 (PARP-1) pathway in oxidant-induced cellular dysfunction and necrosis. Nitric oxide (NO) and superoxide ( ) (derived from NADPH oxidase, mitochondria, xanthine oxidase and catechol oxidation) react to form peroxynitrite (ONOO−), which induces cell damage via lipid peroxidation, inactivation of enzymes and other proteins by oxidation and nitration, and activation of matrix metalloproteinases (MMPs) among others (a) (). Peroxynitrite also acts on mitochondria [decreasing the membrane potential (Ψ)], triggering the release of pro-apoptotic factors such as cytochrome c (Cyt c) and apoptosis-inducing factor (AIF) (b). These factors mediate caspase-dependent and caspase-independent apoptotic death pathways, respectively. Moreover, peroxynitrite, in concert with other oxidants [e.g. hydrogen peroxide (H2O2)], causes strand breaks in DNA, activating PARP-1 (c). Mild damage to DNA activates the DNA repair machinery. By contrast, once excessive oxidative and nitrosative stress-induced DNA damage occurs, as in various forms of myocardial reperfusion injury and heart failure, overactivated PARP-1 initiates an energy-consuming cycle by transferring ADP-ribose units (small orange spheres) from NAD+ to nuclear proteins, resulting in rapid depletion of the intracellular NAD+ and ATP pools, slowing the rate of glycolysis and mitochondrial respiration, and eventually leading to cellular dysfunction and death. Poly (ADP-ribose) glycohydrolase (PARG) degrades poly(ADP-ribose) (PAR) polymers, generating free PAR polymer and ADP-ribose. PARP-1 also regulates the expression of a variety of inflammatory mediators, which might facilitate the progression of heart failure.
